Candidate Homo sapiens genes, from OCR of the figure and alias matching: TLR1, PDCD1, RPL17, CD274

Caption: Four different TME groups with potential implications for mechanism and therapy have been identified according to B7-H1 (PD-L1) expression and the presence of TILs in tumor biopsies: I, B7-H1-negative tumors without TILs, considered immunological ignorant because immune cells do not accumulate at the tumor site, II, B7-H1-positive tumors with TILs, considered a paradigm of adaptive resistance of tumors mediated by the B7-H1/PD-1 pathway, III, B7-H1-negative tumors with TILs, considered a situation of tolerance because TILs are present, but they do not induce B7-H1 expression in the tumor microenvironment through IFN-γ production, and IV, B7-H1-positive tumors without TILs, considered as a scenario of intrinsic induction of B7-H1 expression in tumor cells through oncogenic pathways that may be susceptible to be targeted. Groups I, III, and IV can be converted into group II through different strategies, synergizing with the action of anti-PD therapies that are more effective in the presence of TILs and B7-H1 expression.
Paper: A Paradigm Shift in Cancer Immunotherapy: From Enhancement to Normalization. Miguel F. Sanmamed, et al. Cell. 2018 Oct 4;175(2):313-326. PMC6538253, F3
Pathway figure: Tumor Immunity in the Microenvironment Classification
